MNXR171682: reaction in the MetaNetX namespace

Reaction: [DsbA protein]-dithiol (MNXM1091179) + [DsbB protein]-disulfide (MNXM1091182) = [DsbA protein]-disulfide (MNXM1091180) + [DsbB protein]-dithiol (MNXM1091181)
Not balanced or not checked.
Compounds:
- [DsbA protein]-dithiol (MNXM1091179; rheaG:15884)
- [DsbB protein]-disulfide (MNXM1091182; rheaG:15887)
- [DsbA protein]-disulfide (MNXM1091180; rheaG:15885)
- [DsbB protein]-dithiol (MNXM1091181; rheaG:15886)

The same reaction in each source database:
- Rhea 61604: [DsbB protein]-disulfide + [DsbA protein]-dithiol = [DsbA protein]-disulfide + [DsbB protein]-dithiol
